Caption: The proposed role of the GmF3GlcT protein product (highlighted in yellow) in the flavonoid biosynthetic pathway in higher plants.GmF3GlcT is flavonol‐3‐O‐glucosyltransferase, with the greatest affinity for kaempferol, that forms flavonol 3‐O‐glucosides (in blue). GmF3GlcT also has an affinity for other flavonols, including quercetin. It does not use apigenin, naringenin, cyanidin, or catechin as substrates
Paper: Loss of flavonol 3‐O‐glucosyltransferase activity confers soybean resistance to leaf‐chewing insects. P. K. Prabhakar, et al. Plant J. 2026 Apr 15;126(1). PMC13082823, F10
Pathway figure: Proposed role of the GmF3GlcT protein product (highlighted in yellow) in the flavonoid biosynthetic pathway in higher plants
